TAP-MS PPI RTK-Ras-ERK signaling network
Proteomic and Functional Genomic Landscape of Receptor Tyrosine Kinase and Ras to Extracellular Signal–Regulated Kinase Signaling. Adam A. Friedman, et al. Sci Signal. ;4(196):rs10-rs10. PMC3439136, F2

TAP-MS PPI RTK-Ras-ERK signaling network. Filtered PPI map of RTK-Ras-ERK signaling in Drosophila, including primary RNAi screen scores, if present. Z score RNAi result describes negative regulators (yellow) and positive regulators (blue). Edge thickness denotes SAINT score, a measure of interaction confidence. Red edges denote those found both in our study and in MasterNet, a literature-based compilation of previously known PPIs. Edge thickness represents SAINT score. Circles represent prey; rectangles represent baits. The size of the node correlates with the number of RNAi screens from which the proteins were isolated. See for details of all node and edge parameters and names of the proteins identified as pathway interactors.

Candidate Drosophila melanogaster genes, from OCR of the figure and alias matching: RpL30, CG8728, Rip11, chico, ctp, RFeSP, Actn, ana2, Pi3K92E, Vav, Ccs, nonA-l, porin, pb, InR, rin, HDAC3, CanA-14F, Egfr, CG10916, RhoGAP15B, CG5004, RpS14a, shi, Msp, pyd, Shc, CG6686, Pvr, RpS27, cno, CG18659, Nup50, Prp19, sty, jub, caz, loco, RpL37-1, RpL37A, DIP2, Akap200, pr, Pez, RpL17, Pkn, Dab, RpL21, Cortactin, moody, glo, uex, RpS28b, betaTub97EF, rump, Inos, CG42788, Arc1, Mec2, sta, lark, Hsp83, RpL6, sls, Eb1, Sos, cnk, sqd, Mbs, CG34132, CG11417, Saf-B, RpL24, RpL23A, qm, Hrb87F, CG31550, Nop60B, RpL15, PyK, scf, Ras85D, alt, mod(mdg4), ksr, fax, Gp93, sea, betaCOP, CG3008, Rpn1, RpL3, Rack1, yata, Lk6, Psa, alphaTub84D, PpV, Cdc37, pic, RpS18, brm, CG3651, Map60, sip2, RpL28, Aldh, RpL27, Tbp, CG11999, Rpt4, Sec13, Mp, RpL9, CG12948, SkpA, Dp, Act42A, kuk, CG6961, Mkk4, RpS30, CG14969, Ssb-c31a, scny, Hsp70Ab, CG12128, RpS26, RpS20, CG4972, betaTub60D, CG1416, RpL32, Rbcn-3A, Gmppb, RfC4, CG9391
Candidate Homo sapiens genes, from OCR of the figure and alias matching: RPL30, HK1, CCS, HDAC3, EGFR, PVR, RPS27, NUP50, GAPT, RPL37A, TCP1, RPL17, RPL21, RPL6, RPL24, RPL23A, RPL15, TARP, SEA, RPN1, RPL3, RACK1, CDC37, RPS18, RPL28, RPL27, TBP, SEC13, RPL9, RPS26, RPS20, RANBP9, RPL32, RFC4
Candidate Mus musculus genes, from OCR of the figure and alias matching: Rpl30, Hk1, Ccs, Hdac3, Egfr, Pvr, Rps27, Nup50, sty, Gapt, Rpl37a, Tcp1, pr, Rpl17, Rpl21, Sta, Rpl6, Sis, Safb, Rpl24, Rpl23a, Rpl15, sea, Rpn1, Rpl3, Rack1, Cdc37, Rps18, Rpl28, Rpl27, Tbp, Sec13, Mp, Rpl9, dp, Rps26, Rps20, Ranbp9, Rpl32, Rfc4
